# STK33 (serine/threonine kinase 33)

Organism: Homo sapiens
Source: PhosphoSitePlus regulatory sites

Modified sites with a known effect (1):
- T382 phosphorylation: LLDNQWLtGNKLSSV | function: protein degradation; molecular association, regulation; ubiquitination | protein binding: PELI1 (induced) | PMID 31537781

Protein type: EC 2.7.11.1; KINASE; Kinase, protein; Protein kinase, CAMK; Protein kinase, Ser/Thr (non-receptor)
UniProt: Q9BYT3
